acetylcholine (Homo sapiens): relations recorded in Recon X
These relations were computed from reaction records, so a cited paper may support only one of the underlying steps.

acetylcholine is produced from acetyl-CoA(4-) [PMID 1339386, 10861222]; choline [PMID 1339386, 10861222].
acetylcholine is used to produce acetate [PMID 1517212, 1748670, 11053835, 11283752, 18457821]; acetyl-CoA(4-) [PMID 10861222]; choline [PMID 1517212, 1748670, 10861222, 11053835, 11283752, 18457821].
acetylcholine reacts with coenzyme A(4-) [PMID 10861222].